Pathway figure: Core mechanisms of ferroptosis
Paper: Organelle-specific regulation of ferroptosis. Xin Chen, et al. Cell Death Differ. 2021 Oct;28(10):2843-2856. PMC8481335, F1
Automatic matches of the figure's words to Homo sapiens gene names (unchecked): CD36, ACSL4, ACSL1, PROM2, CISD1, LPCAT3, NFS1, ACSL3, LTF, MPO, POR, TF, LCN2, TP53, NFE2L2, PLA2G6, SLC7A11, SLC3A2, GPX4, DHODH, HSPA5, AIFM2, GCH1

Caption: a Oxidative damage. Ferroptosis is caused by lipid peroxidation with the involvement of various enzymes (ACSL, LPCAT4, ALOX, and POR). This is further regulated by fatty acid metabolism, including CD36-mediated PUFA uptake, ACAC-dependent PUFA synthesis, or lipophagy-induced PUFA production. In addition, ferroptosis is activated by the iron-mediated Fenton reaction. Therefore, ferroptosis sensitivity is highly related to iron metabolism, including iron uptake (e.g., TF, TFRC, and LTF), storage (e.g., ferritin), utilization (e.g., NFS1), distribution (e.g., CISD1), and export (e.g., SLC40A1, PROM2, and LCN2). b Antioxidant defense. The SLC7A11-GSH-GPX4 pathway and GSH-independent pathway (CoQ10, BH4, dopamine, and PLA2G6) are the main antioxidant systems for ferroptotic cell death by inhibiting lipid peroxidation. c ESCRT-III–mediated membrane repair or cell adhesion also inhibits ferroptosis through blocking membrane damage induced by lipid peroxidation. Abbreviations: ACAC acetyl-CoA carboxylase, ACSL1 acyl-CoA synthetase long-chain family member 1, ACSL3 acyl-CoA synthetase long-chain family member 3, ACSL4 acyl-CoA synthetase long-chain family member 4, AIFM2/FSP1 apoptosis-inducing factor mitochondria-associated 2, ALOX lipoxygenase, CISD1 CDGSH iron sulfur domain 1, DHODH dihydroorotate dehydrogenase (quinone), ESCRT-III endosomal sorting complex required for transport-III, GCH1 GTP cyclohydrolase 1, GPX4 glutathione peroxidase 4, GSH glutathione, HSP90 heat shock protein 90, HSPA5/GRP78/BIP heat shock protein family A (Hsp70) member 5, LCN2 lipocalin 2, LTF lactotransferrin, MPO myeloperoxidase, MUFA monounsaturated fatty acid, NFE2L2/NRF2 nuclear factor erythroid 2-like 2, NOX NADPH oxidase, PLA2G6/iPLA2β phospholipase A2 group VI, PLOOH phospholipid hydroperoxides, POR cytochrome P450 oxidoreductase, PROM2 prominin 2, PUFA polyunsaturated fatty acid, PUFA-ePL polyunsaturated ether phospholipid, PUFA-PL polyunsaturated phospholipid, SLC3A2 solute carrier family 3 member 2, SLC7A11 solute carrier family 7 member 11, SLC40A1 solute carrier family 40 member 1, TF transferrin, TFRC transferrin receptor, TP53 tumor protein p53.
